Papaverine
KEGG compound C06533

## Properties
  Formula: C20H21NO4
  Exact mass: 339.1471
  Mol weight: 339.38

## Reactions
  (S)-Tetrahydropapaverine + 2 Oxygen <=> Papaverine + 2 Hydrogen peroxide (R11748, EC 1.3.3.8)

## Pathways
  Isoquinoline alkaloid biosynthesis (map00950)
  Biosynthesis of alkaloids derived from shikimate pathway (map01063)
  Biosynthesis of secondary metabolites (map01110)

## Classification
  Phytochemical compounds > Alkaloids > Alkaloids derived from tyrosine > Isoquinoline alkaloids

## Comment
  Same as: D07425

## Cross-references
  CAS: 58-74-2
  PubChem: 8763
  ChEBI: 28241
  KNApSAcK: C00001899 C00027467
  PDB-CCD: EV1[PDBj]
  J-GLOBAL: J10.638K
